ITGB3BP: innate immunity interactions
Curated in InnateDB. Organism: Homo sapiens.

APP interacts with ITGB3BP (physical association). protein array, PMID 21832049
MTA1 physically interacts with ITGB3BP (physical interaction). two hybrid, PMID 15254226; gst pull down, PMID 15254226; coimmunoprecipitation, epithelial cell, breast adenocarcinoma cell line, PMID 15254226; pull down, PMID 15254226